Dennd5a (MGI:MGI:1201681)
GO-CAM causal activity model. Organism: Mus musculus.

Annotated activities:
- Dennd5a has small GTPase binding [direct assay: PMID 7631419]